Organism: Thermococcus gammatolerans (strain DSM 15229 / JCM 11827 / EJ3)

Sub-pathway: L-histidine from 5-phospho-alpha-D-ribose 1-diphosphate
Step 1 of 9: ATP phosphoribosyltransferase, gene hisG (TGAM_1607), UniProt C5A797, EC 2.4.2.17
  1-(5-phospho-beta-D-ribosyl)-ATP + diphosphate = 5-phospho-alpha-D-ribose 1-diphosphate + ATP [RHEA:18473]
  Location: Cytoplasm
  Function: Catalyzes the condensation of ATP and 5-phosphoribose 1-diphosphate to form N'-(5'-phosphoribosyl)-ATP (PR-ATP). Has a crucial role in the pathway because the rate of histidine biosynthesis seems to be controlled primarily by regulation of HisG enzymatic activity.
  Evidence for the pathway: by sequence model
Step 5 of 9: Imidazole glycerol phosphate synthase subunit HisF, gene hisF (TGAM_1612), UniProt C5A7A2, EC 4.3.2.10
  5-[(5-phospho-1-deoxy-D-ribulos-1-ylimino)methylamino]-1-(5-phospho-beta-D-ribosyl)imidazole-4-carboxamide + L-glutamine = D-erythro-1-(imidazol-4-yl)glycerol 3-phosphate + 5-amino-1-(5-phospho-beta-D-ribosyl)imidazole-4-carboxamide + L-glutamate + H(+) [RHEA:24793]
  Location: Cytoplasm
  Function: IGPS catalyzes the conversion of PRFAR and glutamine to IGP, AICAR and glutamate. The HisF subunit catalyzes the cyclization activity that produces IGP and AICAR from PRFAR using the ammonia provided by the HisH subunit.
  Evidence for the pathway: by sequence model
Step 7 of 9: Histidinol-phosphate aminotransferase, gene hisC (TGAM_1614), UniProt C5A7A4, EC 2.6.1.9
  L-histidinol phosphate + 2-oxoglutarate = 3-(imidazol-4-yl)-2-oxopropyl phosphate + L-glutamate [RHEA:23744]
  Cofactors: pyridoxal 5'-phosphate
  Evidence for the pathway: by sequence model

Pathway: L-histidine biosynthesis (amino-acid biosynthesis) in Thermococcus gammatolerans (strain DSM 15229 / JCM 11827 / EJ3).
